Reaction: O2 + D-Galactose <-> H2O2 + 2-Keto-D-galactose (SABIO-RK)

Phlebiopsis gigantea: pyranose oxidase (EC 1.1.3.10), p2ox (Q6UG02). Source: Engineering of pyranose 2-oxidase from Peniophora gigantea towards improved thermostability and catalytic efficiency (PMID 15660220).
  - O2 + D-Galactose => H2O2 + 2-Keto-D-galactose; tissue mycelium; pH 6.5, 30 °C; Vmax 8.333e-06 mol s^-1 g^-1, kcat/Km(D-Galactose) 342 M^-1 s^-1, Km(D-Galactose) 0.0082 M
  - D-Galactose + O2 => 2-Keto-D-galactose + H2O2; tissue mycelium
  - O2 + D-Galactose => H2O2 + 2-Keto-D-galactose; tissue mycelium
Trametes ochracea: pyranose oxidase (EC 1.1.3.10), p2o (Q7ZA32). Source: Purification and characterization of pyranose oxidase from the white rot fungus Trametes multicolor (PMID 11472941).
  - D-Galactose + O2 => H2O2 + 2-Keto-D-galactose; tissue mycelium; rate law Michaelis-Menten; recombinant; pH 6.5, 30 °C; kcat 3.1 s^-1, Km(D-Galactose) 0.0092 M, Vmax 1.133e-05 mol s^-1 g^-1, kcat/Km(D-Galactose) 330 M^-1 s^-1